SynGO synapse annotation of Eif4g1
Organism: Rattus norvegicus
Type: Gene Ontology causal activity model
Rationale: eIF4G (G1 isoform according to cited paper) is present in the dendritic compartment of primary hippocampal neurons and juxtaposed to synaptophysin. 26/9/2017 Pim - Literal: " Some, but not all, apposing red/green puncta pairs apparently overlapped to some degree, evidenced by narrow yellow interface areas. Because green puncta identify axonal presynaptic specializations, it is concluded that such apposing red clusters correlate with postsynaptic dendritic compartments.". Experimental description: Hippocampal neurons were presumably prepared from E18 rats.
Gene products: Eif4g1

Annotated activities:
1. activity of Eif4g1 [cell-based assay, confocal microscopy, immunodetection assay: PMID 12451124]
   occurs in: postsynapse (part of hippocampal formation) [PMID 12451124]